# DDX58-TRIM25-YWHAE complex

Organism: Homo sapiens
Source: CORUM
Cell line: HEK293 cells, infected with Sendai virus
Purification: anti tag coimmunoprecipitation
Reference: PMID 22607805

Upon viral RNA recognition RIG-I is redistributed from the cytosol to membranes where it binds the adaptor protein MAVS. This translocation process is catalyzed by the RIG-I-TRIM25-14-3-3epsilon complex.

Subunits (3):
- RIGI (RNA sensor RIG-I): Antiviral innate immune response receptor RIG-I
- TRIM25 (tripartite motif containing 25): E3 ubiquitin/ISG15 ligase TRIM25
- YWHAE (tyrosine 3-monooxygenase/tryptophan 5-monooxygenase activation protein epsilon): 14-3-3 protein epsilon

Synonyms: RIG-I translocon; RIG-I-TRIM25-14-3-3epsilon complex
Functions: pattern recognition receptor signaling pathway; protein targeting to membrane; protein ubiquitination; positive regulation of type I interferon production; RIG-I signaling pathway; innate immune response; defense response to virus
